Gliotoxin
Daphnia magna, Comparative Toxicogenomics Database, MeSH D005912

Effects on cell and tissue processes:
- [Gliotoxin co-treated with ochratoxin A] results in decreased heart contraction, in Heart (PMID 38759715)
